2-nitrobenzoate degradation II (MetaCyc pathway)

7 reactions in ModelSEED biochemistry, ordered through shared intermediates.

1. 2 NADPH + 2 H+ + o-Nitrobenzoate => H2O + 2 NADP + o-Hydroxylaminobenzoate
  R07727, rxn07541; EC 1.7.1.-
2. H+ + o-Hydroxylaminobenzoate + NADH-P-OR-NOP <=> H2O + Anthranilate + NAD-P-OR-NOP
  RXN-8848.c, rxn25193
3. NADH + O2 + 3 H+ + Anthranilate => NAD + CO2 + NH3 + Catechol
  Anthranilate,NADH:oxygen oxidoreductase (1,2-hydroxylating, deaminating, decarboxylating), rxn00594; EC 1.14.12.1
4. NADPH + O2 + 3 H+ + Anthranilate => NADP + CO2 + NH3 + Catechol
  Anthranilate,NADPH:oxygen oxidoreductase (1,2-hydroxylating, deaminating, decarboxylating), rxn00595; EC 1.14.12.1
5. O2 + 3 H+ + Anthranilate + NADH-P-OR-NOP <=> CO2 + NH3 + Catechol + NAD-P-OR-NOP
  anthranilate hydroxylase, rxn17066; EC 1.14.12.1
6. NADPH + H+ + o-Hydroxylaminobenzoate => H2O + NADP + Anthranilate
  RXN-8848.c.metaexp.NADP_NADPH, rxn37373
7. NADH + H+ + o-Hydroxylaminobenzoate => H2O + NAD + Anthranilate
  RXN-8848.c.metaexp.NAD_NADH, rxn37374

Classes: 2-Nitrobenzoate Degradation; Nitrobenzoate Degradation; Nitroaromatic Compound Degradation; Aromatic Compound Degradation; Degradation/Utilization/Assimilation

Contains: anthranilate degradation I (aerobic)